Olfr123 (MGI:MGI:2177506)
Organism: Mus musculus
Type: Gene Ontology causal activity model

Annotated activities:
- Or2g1 acts causally upstream of or within sensory perception of smell [PMID 14611657]
- Or2g1 acts causally upstream of or within G protein-coupled receptor signaling pathway [PMID 14611657]
- Or2g1 has olfactory receptor activity [PMID 14611657]
Other statements:
- Or2g1 (located in membrane) [PMID 14611657]